MNXR160067: O-antigen group O:60 polymerase yielding a short O antigen length (15 repeat units)

Reaction: Periplasmic O antigen group O:60 polysaccharide with a short chain length (15 repeat units) (MNXM1092387) + 4 undecaprenyl diphosphate (MNXM1364680) = 5 Cytoplasmic O antigen group O:60 repeat unit on undecaprenyl diphosphate carrier (MNXM1094399)
Not balanced or not checked.
Compounds:
- Periplasmic O antigen group O:60 polysaccharide with a short chain length (15 repeat units) (MNXM1092387; biggM:OA60_ST)
- undecaprenyl diphosphate (MNXM1364680; chebi:53042), C55H92O7P2, charge 0, SMILES CC(C)=CCCC(C)=CCCC(C)=CCCC(C)=CCCC(C)=CCCC(C)=CCCC(C)=CCCC(C)=CCCC(C)=CCCC(C)=CCCC(C)=CCOP(=O)(O)OP(=O)(O)O
- Cytoplasmic O antigen group O:60 repeat unit on undecaprenyl diphosphate carrier (MNXM1094399; biggM:udcpdpglcnacc_b1_3_glc_b1_3_man_a1_3_fuc3nfo)

The same reaction in each source database:
- BiGG OA60PST (O-antigen group O:60 polymerase yielding a short O antigen length (15 repeat units)): 4 Undecaprenyl diphosphate + Periplasmic O antigen group O:60 polysaccharide with a short chain length (15 repeat units) = 5 Cytoplasmic O antigen group O:60 repeat unit on undecaprenyl diphosphate carrier
